# (R)-(+)-Citronellal + NAD+ + H2O <=> Citronellate + NADH + H+
KEGG reaction R08087

Equation:
(R)-(+)-Citronellal + NAD+ + H2O <=> Citronellate + NADH + H+

Compounds:
* H2O (C00001, H2O)
* NAD+ (C00003, C21H28N7O14P2)
* NADH (C00004, C21H29N7O14P2)
* H+ (C00080, H)
* (R)-(+)-Citronellal (C09848, C10H18O)
* Citronellate (C16462, C10H18O2)

Substrate-product pairs:
* NAD+ / NADH (RC00001)
* (R)-(+)-Citronellal / Citronellate (RC00080)

Pathways:
* Pinene, camphor and geraniol degradation (map00907)
* Microbial metabolism in diverse environments (map01120)

Enzymes:
* (EC 1.2.1.-)

Orthologs:
* citronellol/citronellal dehydrogenase (atuB, K13774)
* citronellol/citronellal dehydrogenase (atuG, K13775)

Comment:
* citronellal dehydrogenase

References:
* Hoschle B et al. Methylcrotonyl-CoA and geranyl-CoA carboxylases are involved in leucine/isovalerate utilization (Liu) and acyclic terpene utilization (Atu), and are encoded by liuB/liuD and atuC/atuF, in Pseudomonas aeruginosa. Microbiology 151:3649-56 (2005) PMID:16272386
